Pathway: CMP-3-deoxy-D-manno-octulosonate biosynthesis
Organism: Burkholderia multivorans (strain ATCC 17616 / 249)

Class: Nucleotide-sugar biosynthesis

Sub-pathway: CMP-3-deoxy-D-manno-octulosonate from 3-deoxy-D-manno-octulosonate and CTP
Step 1 of 1: 3-deoxy-manno-octulosonate cytidylyltransferase, gene kdsB (Bmul_0749), UniProt A9AGK2, EC 2.7.7.38
  3-deoxy-alpha-D-manno-oct-2-ulosonate + CTP = CMP-3-deoxy-beta-D-manno-octulosonate + diphosphate [RHEA:23448]
  Location: Cytoplasm
  Function: Activates KDO (a required 8-carbon sugar) for incorporation into bacterial lipopolysaccharide in Gram-negative bacteria.
  Evidence for the pathway: by sequence model
